HOOK2 (hook homolog 2 (Drosophila))
Signalling relations curated in SPIKE. Organism: Homo sapiens.

- Interacts with: EPS8 (IP) [PMID 16189514]; RALBP1 (IP) [PMID 16189514]; UTP14A (IP) [PMID 16189514]; CCDC33 (Y2H) [PMID 16189514, 17145710]; ZNF638 (IP) [PMID 16189514]; RIBC2 (IP) [PMID 16189514]; APEX2 (IP) [PMID 16189514]; KIAA0408 (IP) [PMID 16189514]; ABLIM1 (IP) [PMID 16189514]; KAT7 (IP) [PMID 16189514]; AKTIP (IP) [PMID 16189514]; MCM10 (IP) [PMID 16189514]; FAM107A (Y2H) [PMID 16189514, 17145710]; PSMF1 (IP) [PMID 16189514, 16713569]; USP2 (IP) [PMID 16189514]; ZNF250 (IP) [PMID 16189514]